Compound: Feruloylputrescine
KEGG compound C10497
Also called: Subaphyllin

Properties
  Formula: C14H20N2O3
  Exact mass: 264.1474
  Mol weight: 264.32

Reactions
  Feruloyl-CoA + Putrescine <=> CoA + Feruloylputrescine (R09257, EC 2.3.1.-)

Pathways
  Arginine and proline metabolism (map00330)
  Metabolic pathways (map01100)

Cross-references
  CAS: 501-13-3
  PubChem: 12680
  ChEBI: 9299
  KNApSAcK: C00002780
  NIKKAJI: J11.793E
